Candidate Homo sapiens genes, from OCR of the figure and alias matching: HK1

Caption: Summary of the scaffold role of Ahk1 in the HOG pathway. (A) Involvement of the Ahk1 scaffold in the protein interaction network in the HKR1 subbranch of the HOG pathway. Protein-protein interactions are shown by double-headed arrows. Black arrows indicate constitutive interactions, and red arrows indicate osmostress-induced interactions. Sho1 forms a planar oligomeric structure, to which Opy2 and Hkr1 bind through their TM domains. Opy2 and Hkr1 bind each other through their extracellular domains. Signal flow through the Hog1 kinase cascade is shown in lavender. Membrane proteins are shown in blue. PM, plasma membrane. (B) A schematic model of three MAPK cascades that commonly involve the Ste11 MAPKKK. Signal flow is indicated by arrows. Cross talk activation of Kss1 by osmostress in the absence of Ahk1 is also shown. In each pathway, many signaling molecules are omitted for the sake of simplicity.
Paper: Scaffold Protein Ahk1, Which Associates with Hkr1, Sho1, Ste11, and Pbs2, Inhibits Cross Talk Signaling from the Hkr1 Osmosensor to the Kss1 Mitogen-Activated Protein Kinase. Akiko Nishimura, et al. Mol Cell Biol. 2016 Apr 1;36(7):1109-1123. PMC4800789, F12
Pathway figure: Summary of the scaffold role of Ahk1 in the HOG pathway
